# Laminin-1
Type: complex
Organism: Homo sapiens
Identifier: SIGNOR-C183
Members: LAMB1, LAMC1, LAMA1

Targets:
Laminin-1 (complex) up-regulates the activity of A1/b1 integrin (complex) by binding. PMID 9361014
Laminin-1 (complex) up-regulates the activity of A2/b1 integrin (complex) by binding. PMID 9361014
Laminin-1 (complex) up-regulates the activity of A6/b1 integrin (complex) by binding. PMID 12123670, PMID 2351695
Laminin-1 (complex) up-regulates the activity of A6/b4 integrin (complex) by binding. PMID 24184828
Laminin-1 (complex) up-regulates the activity of a7/b1 integrin (complex) by binding. PMID 1839357